One subsystem of Torres2019 - Contextualized P. pastoris GSMM under glucose growth and various oxygenation levels (BioModels MODEL1910040001), a genome-scale metabolic model of Komagataella pastoris: 39 reactions.

- D-Glucose [endoplasmic Reticulum] -> D-Glucose [cytosol]. Glucose transport into ER, no gene assigned.
- (alpha-D-Mannosyl)4-beta-D-mannosyl-diacetylchitobiosyldiphosphodolichol [cytosol] -> (alpha-D-Mannosyl)4-beta-D-mannosyl-diacetylchitobiosyldiphosphodolichol [endoplasmic Reticulum]. (GlcNAc)2(Man)5(PP-Dol)1 Transport, ER, no gene assigned.
- D-Mannose [endoplasmic Reticulum] -> D-Mannose [cytosol]. mannose efflux from endoplasmic reticulum, no gene assigned.
- sphingosine 1-phosphate [cytosol] <-> sphingosine 1-phosphate [endoplasmic Reticulum]. Sphingosine transport, ER, no gene assigned.
- NADH [cytosol] -> NADH [endoplasmic Reticulum]. NADH transport into ER, no gene assigned.
- NAD+ [endoplasmic Reticulum] -> NAD+ [cytosol]. NAD transport into ER, no gene assigned.
- NADPH [cytosol] -> NADPH [endoplasmic Reticulum]. NADPH transport into ER, no gene assigned.
- NADP [endoplasmic Reticulum] -> NADP [cytosol]. NADP transport into ER, no gene assigned.
- D-glucosaminylphosphatidylinositol [cytosol] -> D-glucosaminylphosphatidylinositol [endoplasmic Reticulum]. D-glucosaminylphosphatidylinositol flipping to ER, no gene assigned.
- 1,2-Diacylglycerol, yeast-specific [endoplasmic Reticulum] -> 1,2-Diacylglycerol, yeast-specific [cytosol]. Diacylglycerol transport into ER, no gene assigned.
- phosphatidylethanolamine, yeast-specific [cytosol] <-> phosphatidylethanolamine, yeast-specific [endoplasmic Reticulum]. Phosphatidylethanolamine transport into ER, no gene assigned.
- Phosphatidate, yeast-specific [cytosol] -> Phosphatidate, yeast-specific [endoplasmic Reticulum]. Phosphatidate transport into ER, no gene assigned.
- Dolichol [endoplasmic Reticulum] -> Dolichol [cytosol]. Dolichol transport, ER, no gene assigned.
- H+ [cytosol] + Dolichyl phosphate [cytosol] <-> Dolichyl phosphate [endoplasmic Reticulum] + H+ [endoplasmic Reticulum]. dolichol phosphate endoplasmic reticular transport via proton symport, no gene assigned.
- Mannan [endoplasmic Reticulum] -> Mannan [cytosol]. mannan endoplasmic reticulum transport via diffusion, no gene assigned.
- Phytosphingosine 1-phosphate [cytosol] -> Phytosphingosine 1-phosphate [endoplasmic Reticulum]. Pytosphingosine 1-phosphate transport into ER, no gene assigned.
- Sphinganine 1-phosphate [cytosol] -> Sphinganine 1-phosphate [endoplasmic Reticulum]. sph1p transport, no gene assigned.
- Ergosterol [endoplasmic Reticulum] -> Ergosterol [cytosol]. Ergosterol transport, ER, no gene assigned.
- Ergosta-5,7,22,24,(28)-tetraen-3beta-ol [cytosol] -> Ergosta-5,7,22,24,(28)-tetraen-3beta-ol [endoplasmic Reticulum]. Ergosta-5,6,22,24,(28)-tetraen-3beta-ol endoplamic reticular transport, no gene assigned.
- H2O [cytosol] <-> H2O [endoplasmic Reticulum]. H2O endoplasmic reticulum transport, no gene assigned.
- Oxygen [cytosol] -> Oxygen [endoplasmic Reticulum]. O2  transport, endoplasmic reticulum, no gene assigned.
- (S)-2,3-Epoxysqualene [endoplasmic Reticulum] -> (S)-2,3-Epoxysqualene [cytosol]. Squalene-2,3-epoxide endoplamic reticular transport, no gene assigned.
- Squalene [cytosol] -> Squalene [endoplasmic Reticulum]. squalene endoplamic reticular transport, no gene assigned.
- CoA [endoplasmic Reticulum] <-> CoA [cytosol]. COA transporter, endoplasmic reticulum, no gene assigned.
- Palmitoyl-CoA [cytosol] <-> Palmitoyl-CoA [endoplasmic Reticulum]. Palmitoyl-CoA transport, no gene assigned.
- Acetate [endoplasmic Reticulum] <-> Acetate [cytosol]. Acetate transport into ER, no gene assigned.
- Phosphate [endoplasmic Reticulum] + H+ [endoplasmic Reticulum] -> H+ [cytosol] + Phosphate [cytosol]. phosphate ER transport via symport, no gene assigned.
- ATP [cytosol] -> ATP [endoplasmic Reticulum]. ATP transport into ER via diffusion, no gene assigned.
- ADP [endoplasmic Reticulum] -> ADP [cytosol]. ADP transport into ER via diffusion, no gene assigned.
- phosphatidyl-1D-myo-inositol, yeast-specific [endoplasmic Reticulum] <-> phosphatidyl-1D-myo-inositol, yeast-specific [cytosol]. Phosphatidylinositol transport into ER, no gene assigned.
- CDP [endoplasmic Reticulum] <-> CDP [cytosol]. CDP tranport into peroxisomes via diffusion, no gene assigned.
- UDP-glucose [cytosol] <-> UDP-glucose [endoplasmic Reticulum]. UDP-D-glucose transport to ER, no gene assigned.
- CTP [cytosol] <-> CTP [endoplasmic Reticulum]. CTP transport into ER via diffusion, no gene assigned.
- ATP [cytosol] + ADP [endoplasmic Reticulum] -> ADP [cytosol] + ATP [endoplasmic Reticulum]. ADP-ATP ER transport, no gene assigned.
- GDP-D-mannose [cytosol] <-> GDP-D-mannose [endoplasmic Reticulum]. GDP-D-Mannose transport into ER, no gene assigned.
- H2O2 [endoplasmic Reticulum] <-> H2O2 [cytosol]. h2o2 transport (diffusion), no gene assigned.
- L-Cystine [endoplasmic Reticulum] <-> L-Cystine [cytosol]. L-Cystine ER transport, no gene assigned.
- UMP [endoplasmic Reticulum] -> UMP [cytosol]. UMP transport, no gene assigned.
- H+ [cytosol] -> H+ [endoplasmic Reticulum]. H+ transport to ER, no gene assigned.

Subsystem: Transport, ER